Pathway figure: Leptin signaling: A key pathway in immune responses
Paper: Leptin signaling: A key pathway in immune responses. Claudio Procaccini, et al. Curr Signal Transduct Ther. ;4(1):22-30. PMC2747760, F1
Automatic matches of the figure's words to Homo sapiens gene names (unchecked): IRS1, IRS2, GRB2, PTEN, STAT3, STAT1

Caption: After leptin binds to the long isoform of the leptin receptor (OB-Rb), Jak2 is activated at the box1 motif, resulting in the autophosphorylation of tyrosine residues and phosphorylation of tyrosines that provide docking sites for signalling proteins containing src homology 2 (SH2) domains. The autophosphorylated Jak2 at the box 1 motif can phosphorylate insulin receptor substrate1/2 (IRS1/2) that leads to activation of phosphatidylinositol 3-kinase (PI3K)/Akt pathway. Akt can regulate a wide range of targets including FOXO1 and NF-κB. Activation of NF-κB after leptin binding has been shown to induce Bcl-2 and Bcl-XL expressions. Leptin binding to OB-Rb can also activate the phospholipase C (PLC) for stimulation of c-jun N-terminal protein kinase (JNK) via protein kinase C (PKC).Both Tyr1077 and Tyr1138 bind to STAT5, whereas only Tyr1138 recruits STAT1 and STAT3. STAT3 proteins form dimers and translocate to the nucleus to induce expression of genes such as c-fos, c-jun, egr-1, activator protein-1 (AP-1) and suppressors of cytokine signaling 3 (SOCS3). SOCS3 negatively regulates signal transduction by leptin by binding to phosphorylated tyrosines on the receptor, to inhibit the binding of STAT proteins and the SH2 domain-containing phosphatase 2 (SHP2). SHP2 activates the mitogen-activated protein kinase (MAPK) pathways including extracellular signal-regulated kinase (ERK1/2), p38 MAPK and p42/44 MAPK through an interaction with the adaptor protein growth factor receptor-bound protein 2 (GRB2), to induce cytokine and chemokine expression in immune cells. SOCS2 binds to Tyr1077 and might interfere with STAT5 binding. After stimulation with leptin, Src associated in mitosis protein 68 (Sam68) can form a complex with activated STAT3, leading to its dissociation from RNA. Sam68 can also be directly activated by Jak2 to phosphorylate IRS1/2 for Akt activation.
